Regulated entity: CYP17A1
Type: protein
Organism: Homo sapiens
Identifier: P05093
Protein name: Steroid 17-alpha-hydroxylase/17,20 lyase

Curated causal relations that act on it:
- GATA6 (Transcription factor GATA-6) increases the expression of CYP17A1 by transcriptional regulation (indirect).
  Evidence (PMID 15284005; Homo sapiens, theca cell, ovary): The transcription factor GATA6, which regulates the promoter activity of CYP17 and CYP11A, was increased in the PCOS compared to normal theca cells.
- TFEB (Transcription factor EB) increases the expression of CYP17A1 by transcriptional regulation (indirect).
  Evidence (PMID 33176151): Among the differentially expressed genes, we detected upregulation of known targets in TFEB-WT and TFEB-nuc cells (Figure 2B; Tables S1 and S2), including genes functioning in lysosomal and autophagy pathways Using quantitative PCR (qPCR), we validated expression patterns observed by RNA sequencing for selected genes (CTSD, SQSTM1, MCOLN1, IL33, FAP, GPNMB, IFI30, FOLR1, and G0S2)
- 6-(7-hydroxy-5,6-dihydropyrrolo[1,2-c]imidazol-7-yl)-N-methyl-2-naphthalenecarboxamide (chemical) down-regulates CYP17A1 by chemical inhibition.
  Evidence (Other; Homo sapiens; Selleck)
- abiraterone (chemical) down-regulates CYP17A1 by chemical inhibition.
  Evidence (Other; Homo sapiens; Selleck)
- abiraterone acetate (chemical) down-regulates CYP17A1 by chemical inhibition.
  Evidence (Other; Homo sapiens; Selleck)